Pathway: L-leucine biosynthesis
Organism: Leptospira interrogans serogroup Icterohaemorrhagiae serovar Lai (strain 56601)

Class: Amino-acid biosynthesis

Sub-pathway: L-leucine from 3-methyl-2-oxobutanoate
Step 1 of 4: 2-isopropylmalate synthase 1, gene leuA1 (LA_2202), UniProt Q8F445, EC 2.3.3.13
  3-methyl-2-oxobutanoate + acetyl-CoA + H2O => (2S)-2-isopropylmalate + CoA + H(+) [RHEA:21524] PMID:15292141
  Cofactors: Mn(2+)
  Location: Cytoplasm
  Function: Catalyzes the condensation of the acetyl group of acetyl-CoA with 3-methyl-2-oxobutanoate (2-ketoisovalerate) to form 3-carboxy-3-hydroxy-4-methylpentanoate (2-isopropylmalate) (PubMed:15292141). Has very low alpha-isopropylmalate synthase activity, does not have citramalate synthase activity (PubMed:15292141).
  Evidence for the pathway: experimental (PMID:15292141)
Step 1 of 4: 2-isopropylmalate synthase 2, gene leuA2 (LA_0469), UniProt Q8F8T4, EC 2.3.3.13
  3-methyl-2-oxobutanoate + acetyl-CoA + H2O => (2S)-2-isopropylmalate + CoA + H(+) [RHEA:21524] PMID:15292141
  Cofactors: Mn(2+)
  Location: Cytoplasm
  Evidence for the pathway: experimental (PMID:15292141)
Step 2 of 4: 3-isopropylmalate dehydratase large subunit, gene leuC (LA_2095), UniProt Q8F4E6, EC 4.2.1.33
  (2R,3S)-3-isopropylmalate = (2S)-2-isopropylmalate [RHEA:32287]
  Cofactors: [4Fe-4S] cluster
  Function: Catalyzes the isomerization between 2-isopropylmalate and 3-isopropylmalate, via the formation of 2-isopropylmaleate.
  Evidence for the pathway: by sequence model
Step 2 of 4: 3-isopropylmalate dehydratase small subunit, gene leuD (LA_2096), UniProt Q8F4E5, EC 4.2.1.33
  (2R,3S)-3-isopropylmalate = (2S)-2-isopropylmalate [RHEA:32287]
  Function: Catalyzes the isomerization between 2-isopropylmalate and 3-isopropylmalate, via the formation of 2-isopropylmaleate.
  Evidence for the pathway: by sequence model
Step 3 of 4: 3-isopropylmalate dehydrogenase, gene leuB (LA_2152), UniProt P24015, EC 1.1.1.85
  (2R,3S)-3-isopropylmalate + NAD(+) = 4-methyl-2-oxopentanoate + CO2 + NADH [RHEA:32271]
  Cofactors: Mg(2+), Mn(2+)
  Location: Cytoplasm
  Function: Catalyzes the oxidation of 3-carboxy-2-hydroxy-4-methylpentanoate (3-isopropylmalate) to 3-carboxy-4-methyl-2-oxopentanoate. The product decarboxylates to 4-methyl-2 oxopentanoate (By similarity).
